P2RY1 (Homo sapiens): relations recorded in Comparative Toxicogenomics Database
Gene-to-gene relations here were derived automatically, often by joining two papers through a shared chemical. They need not mean that one gene acts on the other.

P2RY1 changes the state of AKT1; ALG2 [PMID 12694404, 18997320]; ALOX5 [PMID 7577949, 12694404]; ALPP [PMID 12694404, 16815919]; ANXA5 [PMID 11578147, 12694404, 16076491]; AOC1 [PMID 12072962, 12694404]; BID [PMID 12694404, 19284563]; CALM1 [PMID 12694404, 15381065, 15628869]; CAPN1 [PMID 12694404, 31398423]; CASR [PMID 12694404]; CDK5R1 [PMID 12694404, 18242949]; CP [PMID 12694404, 17242517]; F8 [PMID 11513607, 12694404]; GABBR1 [PMID 12694404, 15627515]; GABBR2 [PMID 12694404, 15627515]; GAST [PMID 9277405, 12694404]; IL1B [PMID 12694404, 21320518, 29642561]; IL2 [PMID 12694404, 21320518]; ITGB1BP2 [PMID 12694404, 23184943]; ITIH1 [PMID 12694404, 16768462]; ITIH2 [PMID 12694404, 16768462]; MARCO [PMID 12694404, 18836211]; MGP [PMID 12694404, 18369157]; MMP2 [PMID 12694404, 22314268]; MMP9 [PMID 12694404, 22314268].
P2RY1 changes the state of OCLN [PMID 11054866, 12694404]; PCDH19 [PMID 12694404, 18469813]; PRL [PMID 6197504, 12694404]; PRLR [PMID 6197504, 12694404]; PTK2 [PMID 10640419, 11054866, 12694404, 29803841]; RYR1 [PMID 12694404, 15381065, 15628869]; S100A13 [PMID 12694404, 16766622]; S100A2 [PMID 12694404, 17239974]; S100A8 [PMID 12694404, 17050004]; S100A9 [PMID 12694404, 17050004]; SOD1 [PMID 12694404]; SUGT1 [PMID 12694404, 23184943]; TJP1 [PMID 11054866, 12694404]; TNFAIP6 [PMID 12694404, 16768462]; TNNC1 [PMID 12694404, 18212018]; UMOD [PMID 12694404, 35263610]; WNT5A [PMID 12694404, 24658506].
P2RY1 controls production of Ca ++ [PMID 12694404].
P2RY1 has its expression controlled by NOG [PMID 27188386]; TGFB1 [PMID 30165855].
P2RY1 is affected by 17beta-estradiol [PMID 30165855]; 3'-phospho-5'-adenylyl sulfate [PMID 22273509]; Ca ++ [PMID 16236484]; PP2 [PMID 16236484]; S-(1,2-dichlorovinyl)-L-cysteine [PMID 35811015]; aflatoxin B1 [PMID 27153756]; arsenite(3-) [PMID 23974009]; avobenzone [PMID 31016361]; benzo[a]pyrene [PMID 27901495]; butan-1-ol [PMID 16236484]; butanal [PMID 26079696]; cisplatin [PMID 27392435]; dorsomorphin [PMID 27188386]; endocannabinoid; lead(0) [PMID 28903495]; lipopolysaccharide [PMID 35811015]; nickel atom [PMID 24768652, 25583101]; pentanal [PMID 26079696]; silicon dioxide [PMID 23806026, 25351596]; sodium arsenite [PMID 34032870]; sodium dodecyl sulfate [PMID 31734321]; trichloroethene [PMID 12694404]; valproic acid [PMID 26272509, 27188386].